Secondary metabolite biosynthesis in Cordyceps fumosorosea (strain ARSEF 2679) (Isaria fumosorosea)

Class: Secondary metabolite biosynthesis

Member: Trans-enoyl reductase fumoC, gene ISF_08691, UniProt A0A0E3U2K2, EC 1.-.-.-
  Function: Trans-enoyl reductase; part of the gene cluster that mediates the biosynthesis of fumosorinone, a 2-pyridone alkaloid that acts as an inhibitor of protein tyrosine phosphatase 1B which is implicated asa negative regulator of insulin receptor signaling and a potential drug target for the treatment of type II diabetes and other associated metabolic syndromes (PubMed:25857260). The polyketide-amino acid backbone of fumosorinone is first assembled by the PKS-NRPS hybrid fumoS (PubMed:25857260). The PKS modules condense one acetyl-CoA starter unit with 7 malonyl-CoA units, programmed C-methylations occurring after the first 3 and the sixth extensions, and cycles of full reduction occurring after the first 2 extensions (Probable). Because fumoS lacks a designated enoyl reductase (ER) domain, the required activity is provided the enoyl reductase fumoC (Probable). Upon formation of the polyketide backbone on the thiotemplate, the polyketide is transferred to the NRPS module and linked to tyrosine to produce the acyltetramic acid intermediate called prefumosorinone A (Probable). The cytochrome P450 monooxygenase fumoA then probably catalyzes an unprecedented oxidative ring expansion of prefumosorinone A to form prefumosorinone B which contains the 2-pyridone core of fumosorinone (Probable). The cytochrome P450 monooxygenase fumoB might hydroxylate the nitrogen of prefumosorinone B, but not the acyltetramic acid prefumosorinone A, to form fumosorinone (Probable).
  Evidence for the pathway: experimental (PMID:25857260)
Member: Cytochrome P450 monooxygenase fumoA, gene fumoA, UniProt A0A167LUS5, EC 1.-.-.-
  Cofactors: heme
  Location: Membrane; Single-pass membrane protein
  Function: Cytochrome P450 monooxygenase; part of the gene cluster that mediates the biosynthesis of fumosorinone, a 2-pyridone alkaloid that acts as an inhibitor of protein tyrosine phosphatase 1B which is implicated asa negative regulator of insulin receptor signaling and a potential drug target for the treatment of type II diabetes and other associated metabolic syndromes (PubMed:25857260). The polyketide-amino acid backbone of fumosorinone is first assembled by the PKS-NRPS hybrid fumoS (PubMed:25857260). The PKS modules condense one acetyl-CoA starter unit with 7 malonyl-CoA units, programmed C-methylations occurring after the first 3 and the sixth extensions, and cycles of full reduction occurring after the first 2 extensions (Probable). Because fumoS lacks a designated enoyl reductase (ER) domain, the required activity is provided the enoyl reductase fumoC (Probable). Upon formation of the polyketide backbone on the thiotemplate, the polyketide is transferred to the NRPS module and linked to tyrosine to produce the acyltetramic acid intermediate called prefumosorinone A (Probable). The cytochrome P450 monooxygenase fumoA then probably catalyzes an unprecedented oxidative ring expansion of prefumosorinone A to form prefumosorinone B which contains the 2-pyridone core of fumosorinone (Probable). The cytochrome P450 monooxygenase fumoB might hydroxylate the nitrogen of prefumosorinone B, but not the acyltetramic acid prefumosorinone A, to form fumosorinone (Probable).
  Evidence for the pathway: experimental (PMID:25857260)
Member: Cytochrome P450 monooxygenase fumoB, gene fumoB, UniProt A0A167LUR6, EC 1.-.-.-
  Cofactors: heme
  Location: Membrane; Single-pass membrane protein
  Function: Cytochrome P450 monooxygenase; part of the gene cluster that mediates the biosynthesis of fumosorinone, a 2-pyridone alkaloid that acts as an inhibitor of protein tyrosine phosphatase 1B which is implicated asa negative regulator of insulin receptor signaling and a potential drug target for the treatment of type II diabetes and other associated metabolic syndromes (PubMed:25857260). The polyketide-amino acid backbone of fumosorinone is first assembled by the PKS-NRPS hybrid fumoS (PubMed:25857260). The PKS modules condense one acetyl-CoA starter unit with 7 malonyl-CoA units, programmed C-methylations occurring after the first 3 and the sixth extensions, and cycles of full reduction occurring after the first 2 extensions (Probable). Because fumoS lacks a designated enoyl reductase (ER) domain, the required activity is provided the enoyl reductase fumoC (Probable). Upon formation of the polyketide backbone on the thiotemplate, the polyketide is transferred to the NRPS module and linked to tyrosine to produce the acyltetramic acid intermediate called prefumosorinone A (Probable). The cytochrome P450 monooxygenase fumoA then probably catalyzes an unprecedented oxidative ring expansion of prefumosorinone A to form prefumosorinone B which contains the 2-pyridone core of fumosorinone (Probable). The cytochrome P450 monooxygenase fumoB might hydroxylate the nitrogen of prefumosorinone B, but not the acyltetramic acid prefumosorinone A, to form fumosorinone (Probable).
  Evidence for the pathway: experimental (PMID:25857260)
